Reaction: 4-prenylphlorisovalerophenone + dimethylallyl diphosphate = deoxyhumulone + diphosphate
Mass and charge balanced.
Compounds:
- 4-prenylphlorisovalerophenone (MNXM10238; chebi:134341), C16H22O4, charge 0, SMILES CC(C)=CCC1=C(O)C(C(=O)CC(C)C)=C(O)C=C1O
- dimethylallyl diphosphate (MNXM132; chebi:57623), C5H9O7P2, charge -3, SMILES CC(C)=CCOP(=O)([O-])OP(=O)([O-])[O-]
- deoxyhumulone (MNXM11406; chebi:134345), C21H30O4, charge 0, SMILES CC(C)=CCC1=C(O)C(CC=C(C)C)=C(O)C(C(=O)CC(C)C)=C1O
- diphosphate (MNXM11; chebi:33019), HO7P2, charge -3, SMILES [H]OP(=O)([O-])OP(=O)([O-])[O-]

The same reaction in each source database:
- MetaCyc: prenyl diphosphate + 4-prenylphlorisovalerophenone => diphosphate + deoxyhumulone
- Rhea: 4-prenylphlorisovalerophenone + dimethylallyl diphosphate = deoxyhumulone + diphosphate
- ModelSEED: DMAPP + 4-prenylphlorisovalerophenone = PPi + H+ + deoxyhumulone

Names: RXN-7810.c; 2-acyl-4-prenylphloroglucinol 6-prenyltransferase
EC numbers: 2.5.1.-; 2.5.1.137 (2-acyl-4-prenylphloroglucinol 6-prenyltransferase)
Source identifiers: MetaCyc RXN-7810, Rhea 51784, ModelSEED rxn24457
MetaNetX MNXR122045
